Enzyme: (R)-3-[(carboxymethyl)amino]fatty acid dioxygenase/decarboxylase
EC 1.14.11.78
Class: Oxidoreductases > Acting on paired donors, with incorporation or reduction of molecular oxygen > With 2-oxoglutarate as one donor, and incorporation of one atom of oxygen into each donor
Systematic name: (3R)-3-[(carboxylmethyl)amino]fatty acid,2-oxoglutarate:oxygen oxidoreductase (isonitrile-forming)
Also called: scoE (gene name); mmaE (gene name); Rv0097 (locus name)

## Reaction
a (3R)-3-[(carboxylmethyl)amino]fatty acid + 2 2-oxoglutarate + 2 O2 = a (3R)-3-isocyanyl-fatty acid + 2 succinate + 3 CO2 + 2 H2O (overall reaction)
(1a) a (3R)-3-[(carboxylmethyl)amino]fatty acid + 2-oxoglutarate + O2 = a (3R)-3-{[carboxy(hydroxy)methyl]amino}fatty acid + succinate + CO2
(1b) a (3R)-3-{[carboxy(hydroxy)methyl]amino}fatty acid + 2-oxoglutarate + O2 = a (3R)-3-isocyanyl-fatty acid + succinate + 2 CO2 + 2 H2O

## Reactions in KEGG
(3R)-3-[(Carboxylmethyl)amino]fatty acid + 2 2-Oxoglutarate + 2 Oxygen <=> (3R)-3-Isocyanyl-fatty acid + 2 Succinate + 3 CO2 + 2 H2O (R13014)
(3R)-3-[(Carboxylmethyl)amino]fatty acid + 2-Oxoglutarate + Oxygen <=> (3R)-3-{[Carboxy(hydroxy)methyl]amino}fatty acid + Succinate + CO2 (R13012)
(3R)-3-{[Carboxy(hydroxy)methyl]amino}fatty acid + 2-Oxoglutarate + Oxygen <=> (3R)-3-Isocyanyl-fatty acid + Succinate + 2 CO2 + 2 H2O (R13013)

## Substrates
(3R)-3-[(carboxylmethyl)amino]fatty acid; 2-oxoglutarate; O2; (3R)-3-{[carboxy(hydroxy)methyl]amino}fatty acid

## Products
(3R)-3-isocyanyl-fatty acid; succinate; CO2; H2O; (3R)-3-{[carboxy(hydroxy)methyl]amino}fatty acid

## Comment
Requires Fe(II). The enzyme, found in actinobacterial species, participates in the biosynthesis of isonitrile-containing lipopeptides. The reaction comprises two catalytic cycles, each consuming an oxygen molecule and a 2-oxoglutarate molecule. In the first cycle the substrate is hydroxylated, while in the second cycle the enzyme catalyses a decarboxylation/oxidation reaction that produces an isonitrile group.

## Orthologs
(R)-3-[(carboxymethyl)amino]fatty acid dioxygenase/decarboxylase (scoE, mmaE, K25987)

## History
EC 1.14.11.78 created 2022

## References
Harris NC et al. Biosynthesis of isonitrile lipopeptides by conserved nonribosomal peptide synthetase gene clusters in Actinobacteria. Proc Natl Acad Sci U S A 114:7025-7030 (2017) PMID:28634299
Harris NC et al. Isonitrile Formation by a Non-Heme Iron(II)-Dependent Oxidase/Decarboxylase. Angew Chem Int Ed Engl 57:9707-9710 (2018) PMID:29906336
Jonnalagadda R et al. Biochemical and crystallographic investigations into isonitrile formation by a nonheme iron-dependent oxidase/decarboxylase. J Biol Chem 296:100231 (2021) PMID:33361191
